Ortholog: O-ureido-D-serine cyclo-ligase
KEGG ortholog K19727
Symbol: dcsG
EC: 6.3.3.5

Reactions catalysed
* O-Ureido-D-serine + ATP + H2O <=> Cycloserine + CO2 + Ammonia + ADP + Orthophosphate (R10470)

Pathways
* Biosynthesis of various antibiotics (map00998)
* Metabolic pathways (map01100)
* Biosynthesis of secondary metabolites (map01110)

Modules
* Cycloserine biosynthesis, arginine/serine => cycloserine (M00785)

Functional classification
* Enzymes > 6. Ligases > 6.3  Forming carbon-nitrogen bonds > 6.3.3  Cyclo-ligases > 6.3.3.5  O-ureido-D-serine cyclo-ligase

Cross-references
* COG: COG0189

References
* Kumagai T et al. Molecular cloning and heterologous expression of a biosynthetic gene cluster for the antitubercular agent D-cycloserine produced by Streptomyces lavendulae. Antimicrob Agents Chemother 54:1132-9 (2010) doi:10.1128/AAC.01226-09
